MNXR159627: 1,2-diacylglycerol 3-beta-D-glucose epimerase(n-C18 3)

Reaction: 3-D-glucosyl-1,2-Diacylglycerol (n-C18 3) (MNXM1091602) = 1,2-Diacyl-3-beta-D-galactosyl-sn-glycerol (n-C18 3) (MNXM146475)
Not balanced or not checked.
Compounds:
- 3-D-glucosyl-1,2-Diacylglycerol (n-C18 3) (MNXM1091602; biggM:12mgdg183_6_9_12)
- 1,2-Diacyl-3-beta-D-galactosyl-sn-glycerol (n-C18 3) (MNXM146475; biggM:mgdg183_6_9_12)

The same reaction in each source database:
- BiGG MGDGE183_6_9_12 (1,2-diacylglycerol 3-beta-D-glucose epimerase(n-C18 3)): 1,2-Diacyl-3-beta-D-galactosyl-sn-glycerol (n-C18 3) = 3-D-glucosyl-1,2-Diacylglycerol (n-C18 3)
